Candidate Homo sapiens genes, from OCR of the figure and alias matching: CSF1, CCL2, CSF2, TAM, CD163, BMP2, KITLG, CCR2, CD68, SIRPA, CD47
Candidate Mus musculus genes, from OCR of the figure and alias matching: oh, Csf1, Ccl2, Csf2, Cd163, Bmp2, Ccr2, Cd68, Sirpa, Ps, Cd47, Mp

Caption: Systemic cancer ecosystem self-organized by CSCs in glioma-bearing mice. A functional niche network for CSCs to replenish iron, indispensable to GSC expansion themselves, is delineated by interconnecting GSC-induced TAM development in brain, and GSC-triggered enhanced erythropoiesis in peripheral. (1) Glioma: TfR+ GSCs recruit CCR2+ CD68+ inflammatory monocytes (iMo) from peripheral BM and induce F4/80+ CD163+ CD204+ tumor-associated macrophages (TAMs) through secreting some soluble factors such as CCL2 and CSF1/2 [Mo/Mφ development]. On the other hand, GSCs facilitate medullar and extramedullar erythropoiesis in peripheral hematopoietic organs, i.e., BM and spleen, potentially through secreting some soluble mediators. Collectively, Ter119+ hemorrhaged erythrocytes (hEC) infiltrating from peripheral are phagocytosed by the TAMs in brain and catabolized into iron [erythrophagocytosis and iron recycling]. Iron is stored in TAMs and potentially released upon the demands of GSCs highly expressing the receptor for the iron-carrier transferrin (Tf) [iron replenishment]. (2) Spleen: CD163+ TIM4+ red pulp macrophages (RPMs) originally have the ability to engulf the aged and damaged erythrocytes (a/dECs) externalizing phosphatidylserine (PS) at the cell surface to recycle and release iron into blood stream at the time of needs [erythrophagocytosis and iron recycling]. (3) Bone marrow (BM): hematopoietic differentiation from common myeloid progenitors (cMP) to erythroblasts (EB), reticulocytes (Retic), and erythrocytes (EC) is enhanced in glioma-bearing mouse BM [erythropoiesis], potentially maintaining the influx of erythrocytes hemorrhaged into glioma tissues. In BM erythropoiesis, CD169+ nurse macrophages uptake the recycling iron from blood stream and supply it for EBs to synthesize hemoglobin from heme composed of protoporphyrin IX (PpIX) and iron. Such heme synthesis pathway is also elevated in iron-demanding TfR+ GSCs, causing them to escape from 5-ALA-based photodynamic diagnosis (PDD) during surgical operation
Paper: Cancer ego-system in glioma: an iron-replenishing niche network systemically self-organized by cancer stem cells. Kouichi Tabu, et al. Inflamm Regen. 2022;42:54. PMC9710158, F1
Pathway figure: Cancer ego-system in glioma: an iron-replenishing niche network systemically self-organized by cancer stem cells
